# References for The Beticolin (Beticolin) Family (TC 1.D.7)

Ducrot, P.H., J. Einhorn, L. Kerhoas, J.Y. Lallemand, M.-L. Milat, J.P. Blein, A. Neuman and T. Prange (1996). Cercospora beticola toxins. PartXI. Isolation and structure of beticolin 0. Tetrahedron Lett. 37: 3121-3124.
Goudet, C., A.-A. Vèry, M.-L. Milat, M. Ildefonse, J.-B. Thibaud, J. Sentenac and J.-P. Blein (1998). Magnesium ions promote assembly of channel-like structures from beticolin 0, a non-peptide fungal toxin purified from Cercospora beticola. Plant J. 14: 359-364.
Klüsener, B. and E.W. Weiler (1999). Pore-forming properties of elicitors of plant defense reactions and cellulolytic enzymes. FEBS Lett. 459: 263-266.